A drug

[Properties]
Component: (Sodium rabeprazole | Trimethobenzamide), (Amoxicillin hydrate | Amoxicillin), Metronidazole

[Efficacy]
Antibacterial

[Metabolism]
Enzyme: CYP2C19, CYP3A4

[Class]
Metabolizing enzyme substrate
DG01639  CYP2C19 substrate
DG01633  CYP3A/CYP3A4 substrate
DG02913  CYP3A4 substrate

Name of this drug: Rabeprazole, amoxicillin and metronidazole
KEGG drug D10520
Also called: Rabefine (TN)

[Classification]
Anatomical Therapeutic Chemical (ATC) classification > A ALIMENTARY TRACT AND METABOLISM > A02 DRUGS FOR ACID RELATED DISORDERS > A02B DRUGS FOR PEPTIC ULCER AND GASTRO-OESOPHAGEAL REFLUX DISEASE (GORD) > A02BD Combinations for eradication of Helicobacter pylori > A02BD13 Rabeprazole, amoxicillin and metronidazole
Drug groups > Metabolizing enzyme substrate > DG01639  CYP2C19 substrate
Drug groups > Metabolizing enzyme substrate > DG01633  CYP3A/CYP3A4 substrate > DG02913  CYP3A4 substrate
Antimicrobials > Antibacterials > Cell wall biosynthesis inhibitor, beta-lactam > Combination for eradication of H. pylori
Drug metabolizing enzymes and transporters [br08309.html] > Drug metabolizing enzymes

[Comment]
Rabeprazole sodium is a substrate of CYP2C19 and CYP3A4.
ATC code: A02BD13

[Cross-references]
PubChem: 254741482
